Text mining of the figure suggests these Homo sapiens genes: PAEP, LYST, CHRDL1

Caption: Anthocyanin biosynthesis in higher plants. A, Chemical structure of the general anthocyanin molecule and main anthocyanin pigments synthesized in plants, according to the different nature of the R lateral groups. B, Anthocyanin biosynthetic pathway. Enzyme abbreviations: PAL, Phenylalanine ammonia-lyase; C4H, cinnamate-4-hydroxylase; 4CL, 4-coumaroyl:CoA-ligase; CHS, chalcone synthase; F3H, flavanone 3-hydroxylase; F3′H, flavonoid 3′-hydroxylase; F3′5′H, flavonoid 3′5′-hydroxylase; ANS, anthocyanin synthase; UFGT, anthocyanidin 3-o-glucosyltransferase. In the final part of the biosynthetic way, from dihydroflavonols to anthocyanins, the pathway which is predominant in tomato plants is highlighted.
Paper: What’s behind Purple Tomatoes? Insight into the Mechanisms of Anthocyanin Synthesis in Tomato Fruits. Sara Colanero, et al. Plant Physiol. 2020 Apr;182(4):1841-1853. PMC7140959, F1
Pathway figure: Anthocyanin biosynthesis in higher plants
